Data on one enzyme class from the literature (BRENDA) (part 44 of 44)
Reaction: A beta-lactam + H2O = a substituted beta-amino acid

Enzyme: EC 3.5.2.6: beta-lactamase.
Names used:
- SHV-1; Klebsiella pneumoniae, Pseudomonas aeruginosa, synthetic construct [Kuzin 2001, Pagan-Rodriguez 2004, Zhang 2004, Kalai Blagui 2008b, Drawz 2009, Hanes 2011]
- SHV-1 beta-lactamase; Pseudomonas aeruginosa [Kalai Blagui 2008b]
- SHV-1 penicillinase; Pseudomonas aeruginosa [Kalai Blagui 2008b]
- SHV-14 beta-lactamase; Klebsiella pneumoniae [Kumar 2018]
- SHV-2A; Pseudomonas aeruginosa [Dubois 2008]
- SHV-4; Pseudomonas aeruginosa [Dubois 2008]
- SHV-5; Klebsiella pneumoniae [Tan 2010]
- SHV-55; Klebsiella pneumoniae [Mendonca 2008]
- SHV-type beta-lactamase; Pseudomonas aeruginosa [Kalai Blagui 2008b]
- SHV-type extended spectrum beta-lactamase; Pseudomonas aeruginosa [Kalai Blagui 2008a]
- SIM-1; Acinetobacter sp. [Picao 2008]
- SMB-1; Serratia marcescens [Wachino 2012]
- SME-1; Serratia marcescens [Zhang 2004]
- SPM-1; Pseudomonas aeruginosa [Picao 2008]
- ST1585; Sulfurisphaera tokodaii [Shimada 2010]
- subclass B1 metallo-?-lactamase; Acinetobacter baumannii [Yamaguchi 2015]
- subclass B3 metallo-beta-lactamase; Serratia marcescens [Wachino 2012]
- TEM; Pseudomonas aeruginosa, Enterobacter cloacae [Kalai Blagui 2008a, Adediran 2010]
- TEM extended-spectrum beta-lactamase; Shigella flexneri [Hu 2008a]
- TEM-1; Escherichia coli, plasmid pQE32Chl17, Pseudomonas aeruginosa [Zhang 2004, Huang 2003, De Wals 2009, Tan 2010, Guntas 2012, Mathieu 2010, Lee 2016]
- TEM-1 beta-lactamase; Escherichia coli [Bonnefoy 2004, Lejeune 2008, Wang 2009, Avci 2016]
- TEM-1 beta-lactamase (class A beta-lactamase); plasmid pBG66 [Brown 2009]
- TEM-107; Klebsiella pneumoniae [Lee 2011]
- TEM-116; Shigella flexneri [Hu 2008a]
- TEM-149; Klebsiella aerogenes [Perilli 2008]
- TEM-21; Pseudomonas aeruginosa [Dubois 2008]
- TEM-8; Pseudomonas aeruginosa [Dubois 2008]
- TEM-type beta-lactamase; Serratia marcescens [Zhao 2008, Zhao 2007]
- TEM1; Escherichia coli [Lee 2016]
- THIN-B metallo-beta-lactamase; Janthinobacterium lividum [Docquier 2004]
- TMB-1; Achromobacter sp. sallbros1 [El Salabi 2012]
- Toho-1; Escherichia coli [Shimamura 2009, Lee 2016]
- TRU-1; Aeromonas enteropelogenes [De Luca 2010]
- Verona integron-encoded MBL; Pseudomonas aeruginosa [Garcia-Saez 2008]
- Verona integron-encoded MBL-2; Pseudomonas aeruginosa [Garcia-Saez 2008]
- VIM; Pseudomonas aeruginosa [Cheng 2008]
- VIM-1; Morganella morganii, Pseudomonas aeruginosa, Enterobacter cloacae [Tsakris 2007, Garza-Ramos 2008, Juan 2008, Edalucci 2008, Picao 2008]
- VIM-1 metallo-beta-lactamase; Pseudomonas putida [Lombardi 2002]
- VIM-11; Pseudomonas aeruginosa [Marchiaro 2007]
- VIM-12 (a hybrid VIM-1/VIM-2 metallo-beta-lactamase); Klebsiella pneumoniae [Kontou 2007]
- VIM-13; Pseudomonas aeruginosa [Juan 2008]
- VIM-2; Pseudomonas aeruginosa [Yan 2006, Edalucci 2008, Pena 2008, Cardoso 2008, Yakupogullari 2008, Picao 2008, Garcia-Saez 2008, Aitha 2014]
- VIM-2 metallo-beta-lactamase; Pseudomonas aeruginosa [Yamaguchi 2007]
- VIM-3; Pseudomonas aeruginosa [Yan 2006]
- VIM-4; Pseudomonas aeruginosa [Lassaux 2011]
- VIM-5; Enterobacter cloacae [Gacar 2005]
- VIM-6; Pseudomonas putida [Koh 2008]
- VIM-6 enzyme; Pseudomonas putida [Koh 2008]
- VIM-7; Pseudomonas aeruginosa [Li 2008, Picao 2008, Samuelsen 2008b, Borra 2011]
- VIM-metallo beta-lactamase; Pseudomonas aeruginosa [Bedenic 2008]
- VIM-type MBL; Pseudomonas aeruginosa, Morganella morganii [Yan 2006, Tsakris 2007]
- VIM-type metallo-beta-lactamase; Pseudomonas aeruginosa [Yan 2006]
- zinc beta-lactamase; Bacillus cereus, Elizabethkingia meningoseptica [Bounaga 2001, Garcia-Saez 2003]
- Zn-beta-lactamase; Pseudomonas aeruginosa [Garcia-Saez 2008]

References:
[Kuzin 2001] Kuzin, A.P.; Nukaga, M.; Nukaga, Y.; Hujer, A.; Bonomo, R.A.; Knox, J.R. Inhibition of the SHV-1 beta-lactamase by sulfones: crystallographic observation of two reaction intermediates with tazobactam (2001), Biochemistry, 40, 1861-1866.
[Bounaga 2001] Bounaga, S.; Galleni, M.; Laws, A.P.; Page, M.I. Cysteinyl peptide inhibitors of Bacillus cereus zinc beta-lactamase (2001), Bioorg. Med. Chem., 9, 503-510.
[Garcia-Saez 2003] Garcia-Saez, I.; Hopkins, J.; Papamicael, C.; Franceschini, N.; Amicosante, G.; Rossolini, G.M.; Galleni, M.; Frere, J.M.; Dideberg, O. The 1.5-A structure of Chryseobacterium meningosepticum zinc beta-lactamase in complex with the inhibitor, D-captopril (2003), J. Biol. Chem., 278, 23868-23873.
[Pagan-Rodriguez 2004] Pagan-Rodriguez, D.; Zhou, X.; Simmons, R.; Bethel, C.R.; Hujer, A.M.; Helfand, M.S.; Jin, Z.; Guo, B.; Anderson, V.E.; Ng, L.M.; Bonomo, R.A. Tazobactam inactivation of SHV-1 and the inhibitor-resistant Ser130 -->Gly SHV-1 beta-lactamase: insights into the mechanism of inhibition (2004), J. Biol. Chem., 279, 19494-19501.
[Zhang 2004] Zhang, Z.; Palzkill, T. Dissecting the protein-protein interface between beta-lactamase inhibitory protein and class A beta-lactamases (2004), J. Biol. Chem., 279, 42860-42866.
[Huang 2003] Huang, W.; Beharry, Z.; Zhang, Z.; Palzkill, T. A broad-spectrum peptide inhibitor of beta-lactamase identified using phage display and peptide arrays (2003), Protein Eng., 16, 853-860.
[Docquier 2004] Docquier, J.D.; Lopizzo, T.; Liberatori, S.; Prenna, M.; Thaller, M.C.; Frere, J.M.; Rossolini, G.M. Biochemical characterization of the THIN-B metallo-beta-lactamase of Janthinobacterium lividum (2004), Antimicrob. Agents Chemother., 48, 4778-4783.
[Gacar 2005] Gacar, G.G.; Midilli, K.; Kolayli, F.; Ergen, K.; Gundes, S.; Hosoglu, S.; Karadenizli, A.; Vahaboglu, H. Genetic and enzymatic properties of metallo-beta-lactamase VIM-5 from a clinical isolate of Enterobacter cloacae (2005), Antimicrob. Agents Chemother., 49, 4400-4403.
[Bonnefoy 2004] Bonnefoy, A.; Dupuis-Hamelin, C.; Steier, V.; Delachaume, C.; Seys, C.; Stachyra, T.; Fairley, M.; Guitton, M.; Lampilas, M. In vitro activity of AVE1330A, an innovative broad-spectrum non-beta-lactam beta-lactamase inhibitor (2004), J. Antimicrob. Chemother., 54, 410-417.
[Lombardi 2002] Lombardi, G.; Luzzaro, F.; Docquier, J.D.; Riccio, M.L.; Perilli, M.; Coli, A.; Amicosante, G.; Rossolini, G.M.; Toniolo, A. Nosocomial infections caused by multidrug-resistant isolates of Pseudomonas putida producing VIM-1 metallo-beta-lactamase. (2002), J. Clin. Microbiol., 40, 4051-4055.
[Marchiaro 2007] Marchiaro, P.; Tomatis, P.E.; Mussi, M.A.; Pasteran, F.; Viale, A.M; Limansky, A.S.; Vila, A.J. Biochemical characterization of metallo-beta-lactamase VIM-11 from a Pseudomonas aeruginosa clinical strain (2007), Antimicrob. Agents Chemother., 52, 2250-2252.
[Kontou 2007] Kontou, M.; Pournaras, S.; Kristo, I.; Ikonomidis, A.; Maniatis, A.N.; Stathopoulos, C. Molecular cloning and biochemical characterization of VIM-12, a novel hybrid VIM-1/VIM-2 metallo-beta-lactamase from a Klebsiella pneumoniae clinical isolate, reveal atypical substrate specificity (2007), Biochemistry, 46, 13170-13178.
[Zhao 2008] Zhao, W.H.; Hu, Z.Q.; Chen, G.; Ito, R.; Shimamura, T. Hyperproduction of inhibitor-susceptible TEM beta-lactamase is responsible for resistance of Serratia marcescens to beta-lactam-beta-lactamase inhibitor combinations (2008), Chemotherapy, 54, 31-37.
[Hu 2008a] Hu, G.-Z.; Chen, H.-Y.; Si, H.-B.; Deng, L.-X.; Wei, Z.-Y.; Yuan, L.; Kuang, X.-H. Phenotypic and molecular characterization of TEM-116 extended-spectrum beta-lactamase produced by a Shigella flexneri clinical isolate from chickens (2008), FEMS Microbiol. Lett., 279, 162-166.
[Yan 2006] Yan, J.J.; Hsueh, P.R.; Lu, J.J.; Chan, F.Y.; Ko, W.C.; Wu, J.J. Characterization of acquired beta-lactamases and their genetic support in multidrug-resistant Pseudomonas aeruginosa isolates in Taiwan: the prevalence of unusual integrons (2006), J. Antimicrob. Chemother., 58, 530-536.
[Tsakris 2007] Tsakris, A.; Ikonomidis, A.; Spanakis, N.; Poulou, A.; Pournaras, S. Characterization of In3Mor, a new integron carrying VIM-1 metallo-beta-lactamase and sat1 gene, from Morganella morganii (2007), J. Antimicrob. Chemother., 59, 739-741.
[Yamaguchi 2007] Yamaguchi, Y.; Jin, W.; Matsunaga, K.; Ikemizu, S.; Yamagata, Y.; Wachino, J.; Shibata, N.; Arakawa, Y.; Kurosaki, H. Crystallographic investigation of the inhibition mode of a VIM-2 metallo-beta-lactamase from Pseudomonas aeruginosa by a mercaptocarboxylate inhibitor (2007), J. Med. Chem., 50, 6647-6653.
[Zhao 2007] Zhao, W.H.; Hu, Z.Q.; Chen, G.; Matsushita, K.; Fukuchi, K.; Shimamura, T. Characterization of imipenem-resistant Serratia marcescens producing IMP-type and TEM-type beta-lactamases encoded on a single plasmid (2007), Microbiol. Res., 162, 46-52.
[Garza-Ramos 2008] Garza-Ramos, U.; Morfin-Otero, R.; Sader, H.S.; Jones, R.N.; Hernández, E.; Rodriguez-Noriega, E.; Sanchez, A.; Carrillo, B.; Esparza-Ahumada, S.; Silva-Sanchez, J. Metallo-beta-lactamase gene bla(IMP-15) in a class 1 integron, In95, from Pseudomonas aeruginosa clinical isolates from a hospital in Mexico (2008), Antimicrob. Agents Chemother., 52, 2943-2946.
[Li 2008] Li, H.; Toleman, M.A.; Bennett, P.M.; Jones, R.N.; Walsh, T.R. Complete Sequence of p07-406, a 24,179-base-pair plasmid harboring the blaVIM-7 metallo-beta-lactamase gene in a Pseudomonas aeruginosa isolate from the United States (2008), Antimicrob. Agents Chemother., 52, 3099-3105.
[Juan 2008] Juan, C.; Beceiro, A.; Gutiérrez, O.; Albertí, S.; Garau, M.; Pérez, J.L.; Bou, G.; Oliver, A. Characterization of the new metallo-beta-lactamase VIM-13 and its integron-borne gene from a Pseudomonas aeruginosa clinical isolate in Spain (2008), Antimicrob. Agents Chemother., 52, 3589-3596.
[Bedenic 2008] Bedenic, B.; Vranes, J.; Sviben, M.; Beader, N.; Kalenic, S. Postantibiotic and post-beta-lactamase inhibitor effect of carbapenems combined with EDTA against Pseudomonas aeruginosa strains producing VIM-metallo beta-lactamases (2008), Chemotherapy, 54, 188-193.
[Edalucci 2008] Edalucci, E.; Spinelli, R.; Dolzani, L.; Riccio, M.L.; Dubois, V.; Tonin, E.A.; Rossolini, G.M.; Lagatolla, C. Acquisition of different carbapenem resistance mechanisms by an epidemic clonal lineage of Pseudomonas aeruginosa (2008), Clin. Microbiol. Infect., 14, 88-90.
[Pena 2008] Pena, A.; Donato, A.M.; Alves, A.F.; Leitใo, R.; Cardoso, O.M. Detection of Pseudomonas aeruginosa producing metallo-beta-lactamase VIM-2 in a central hospital from Portugal (2008), Eur. J. Clin. Microbiol. Infect. Dis., 27, 1269-1271.
[Cardoso 2008] Cardoso, O.; Alves, A.F.; Leitao, R. Metallo-beta-lactamase VIM-2 in Pseudomonas aeruginosa isolates from a cystic fibrosis patient (2008), Int. J. Antimicrob. Agents, 31, 375-379.
[Koh 2008] Koh, T.H.; Yamaguchi, K.; Ishii, Y. Characterisation of the metallo-beta-lactamase VIM-6 and its genetic support (2008), Int. J. Antimicrob. Agents, 32, 446-449.
[Yakupogullari 2008] Yakupogullari, Y.; Poirel, L.; Bernabeu, S.; Kizirgil, A.; Nordmann, P. Multidrug-resistant Pseudomonas aeruginosa isolate co-expressing extended-spectrum beta-lactamase PER-1 and metallo-beta-lactamase VIM-2 from Turkey (2008), J. Antimicrob. Chemother., 61, 221-222.
[Dubois 2008] Dubois, V.; Arpin, C.; Dupart, V.; Scavelli, A.; Coulange, L.; Andr้, C.; Fischer, I.; Grobost, F.; Brochet, J.P.; Lagrange, I.; Dutilh, B.; Jullin, J.; Noury, P.; Larribet, G.; Quentin, C. Beta-lactam and aminoglycoside resistance rates and mechanisms among Pseudomonas aeruginosa in French general practice (community and private healthcare centres) (2008), J. Antimicrob. Chemother., 62, 316-323.
[Picao 2008] Picao, R.C.; Andrade, S.S.; Nicoletti, A.G.; Campana, E.H.; Moraes, G.C.; Mendes, R.E.; Gales, A.C. Metallo-beta-Lactamase detection: comparative evaluation of double-disk synergy versus combined disk tests for IMP, GIM, SIM, SPM or VIM-producing isolates (2008), J. Clin. Microbiol., 46, 2028-2037.
[Cheng 2008] Cheng, X.; Wang, P.; Wang, Y.; Zhang, H.; Tao, C.; Yang, W.; Liu, M.; Jia, W. Identification and distribution of the clinical isolates of imipenem-resistant Pseudomonas aeruginosa carrying metallo-beta-lactamase and/or class 1 integron genes (2008), J. Huazhong Univ. Sci. Technol. Med. Sci., 28, 235-238.
[Garcia-Saez 2008] Garcia-Saez, I.; Docquier, J.D.; Rossolini, G.M.; Dideberg, O. The three-dimensional structure of VIM-2, a Zn-beta-lactamase from Pseudomonas aeruginosa in its reduced and oxidised form (2008), J. Mol. Biol., 375, 604-611.
[Kalai Blagui 2008a] Kalai Blagui, S.; Achour, W.; Abdeladhim, A.; Ben Hassen, A. Identification of SHV-type extended spectrum beta-lactamase genes in Pseudomonas aeruginosa by PCR-restriction fragment length polymorphism and insertion site restriction-PCR. (2008), Pathol. Biol., 57, 420-424.
[Kalai Blagui 2008b] Kalai Blagui, S.; Achour, W.; Bejaoui, M.; Abdeladhim, A.; Ben Hassen, A. Detection of SHV-1 beta-lactamase in Pseudomonas aeruginosa strains by genetic methods (2008), Pathol. Biol., 57, e73-e75.
[Mendonca 2008] Mendonca, N.; Manageiro, V.; Bonnet, R.; Canica, M. Biochemical characterization of SHV-55, an extended-spectrum class a beta -lactamase from Klebsiella pneumoniae (2008), Antimicrob. Agents Chemother., 52, 1897-1898.
[Samuelsen 2008b] Samuelsen, O.; Castanheira, M.; Walsh, T.R.; Spencer, J. Kinetic characterization of VIM-7, a divergent member of the VIM metallo-beta -lactamase family (2008), Antimicrob. Agents Chemother., 52, 2905-2908.
[Perilli 2008] Perilli, M.; Celenza, G.; De Santis, F.; Pellegrini, C.; Forcella, C.; Rossolini, G.M.; Stefani, S.; Amicosante, G. E240V substitution increases catalytic efficiency toward ceftazidime in a new natural TEM-type extended-spectrum beta -lactamase, TEM-149, from Enterobacter aerogenes and Serratia marcescens clinical isolates (2008), Antimicrob. Agents Chemother., 52, 915-919.
[Lejeune 2008] Lejeune, A.; Pain, R.H.; Charlier, P.; Frere, J.; Matagne, A. TEM-1 beta -lactamase folds in a nonhierarchical manner with transient non-native interactions involving the C-terminal region (2008), Biochemistry, 47, 1186-1193.
[Shimamura 2009] Shimamura, T.; Nitanai, Y.; Uchiyama, T.; Matsuzawa, H. Improvement of crystal quality by surface mutations of beta-lactamase Toho-1 (2009), Acta Crystallogr. Sect. F, 65, 379-382.
[De Luca 2010] De Luca, F.; Giraud-Morin, C.; Rossolini, G.M.; Docquier, J.D.; Fosse, T. Genetic and biochemical characterization of TRU-1, the endogenous class C beta-lactamase from Aeromonas enteropelogenes (2010), Antimicrob. Agents Chemother., 54, 1547-1554.
[Drawz 2009] Drawz, S.M.; Bethel, C.R.; Hujer, K.M.; Hurless, K.N.; Distler, A.M.; Caselli, E.; Prati, F.; Bonomo, R.A. The role of a second-shell residue in modifying substrate and inhibitor interactions in the SHV beta-lactamase: a study of ambler position Asn276 (2009), Biochemistry, 48, 4557-4566.
[Brown 2009] Brown, N.G.; Shanker, S.; Prasad, B.V.; Palzkill, T. Structural and biochemical evidence that a TEM-1 beta-lactamase N170G active site mutant acts via substrate-assisted catalysis (2009), J. Biol. Chem., 284, 33703-33712.
[Wang 2009] Wang, J.; Palzkill, T.; Chow, D. Structural insight into the kinetics and DELTACp of interactions between TEM-1 beta-lactamase and beta-lactamase inhibitory protein (BLIP) (2009), J. Biol. Chem., 284, 595-609.
[De Wals 2009] De Wals, P.Y.; Doucet, N.; Pelletier, J.N. High tolerance to simultaneous active-site mutations in TEM-1 beta-lactamase: Distinct mutational paths provide more generalized beta-lactam recognition (2009), Protein Sci., 18, 147-160.
[Lassaux 2011] Lassaux, P.; Traore, D.A.; Loisel, E.; Favier, A.; Docquier, J.D.; Sohier, J.S.; Laurent, C.; Bebrone, C.; Frere, J.M.; Ferrer, J.L.; Galleni, M. Biochemical and structural characterization of the subclass B1 metallo-beta-lactamase VIM-4 (2011), Antimicrob. Agents Chemother., 55, 1248-1255.
[Lee 2011] Lee, K.; Yum, J.H.; Yong, D.; Jeong, S.H.; Rossolini, G.M.; Docquier, J.D.; Chong, Y. Biochemical characterization of the TEM-107 extended-spectrum beta-lactamase in a Klebsiella pneumoniae isolate from South Korea (2011), Antimicrob. Agents Chemother., 55, 5930-5932.
[El Salabi 2012] El Salabi, A.; Borra, P.S.; Toleman, M.A.; Samuelsen, O.; Walsh, T.R. Genetic and biochemical characterization of a novel metallo-beta-lactamase, TMB-1, from an Achromobacter xylosoxidans strain isolated in Tripoli, Libya (2012), Antimicrob. Agents Chemother., 56, 2241-2245.
[Tan 2010] Tan, Q.; Ogawa, A.M.; Painter, R.E.; Park, Y.W.; Young, K.; DiNinno, F.P. 4,7-Dichloro benzothien-2-yl sulfonylaminomethyl boronic acid: first boronic acid-derived beta-lactamase inhibitor with class A, C, and D activity (2010), Bioorg. Med. Chem. Lett., 20, 2622-2624.
[Adediran 2010] Adediran, S.; Cabaret, D.; Lohier, J.; Wakselman, M.; Pratt, R. Substituted aryl malonamates as new serine beta-lactamase substrates: structure-activity studies (2010), Bioorg. Med. Chem., 18, 282-291.
[Borra 2011] Borra, P.S.; Leiros, H.K.; Ahmad, R.; Spencer, J.; Leiros, I.; Walsh, T.R.; Sundsfjord, A.; Samuelsen, O. Structural and computational investigations of VIM-7: insights into the substrate specificity of vim metallo-beta-lactamases (2011), J. Mol. Biol., 411, 174-189.
[Guntas 2012] Guntas, G.; Kanwar, M.; Ostermeier, M. Circular permutation in the omega-loop of TEM-1 beta-lactamase results in improved activity and altered substrate specificity (2012), PLoS ONE, 7, e35998.
[Mathieu 2010] Mathieu, V.; Fastrez, J.; Soumillion, P. Engineering allosteric regulation into the hinge region of a circularly permuted TEM-1 beta-lactamase (2010), Protein Eng. Des. Sel., 23, 699-709.
[Shimada 2010] Shimada, A.; Ishikawa, H.; Nakagawa, N.; Kuramitsu, S.; Masui, R. The first crystal structure of an archaeal metallo-beta-lactamase superfamily protein; ST1585 from Sulfolobus tokodaii (2010), Proteins Struct. Funct. Bioinform., 78, 2399-2402.
[Hanes 2011] Hanes, M.; Reynolds, K.; Mcnamara, C.; Ghosh, P.; Bonomo, R.; Kirsch, J.; Handel, T. Specificity and cooperativity at beta-lactamase position 104 in TEM-1/BLIP and SHV-1/BLIP interactions (2011), Proteins Struct. Funct. Bioinform., 79, 1267-1276.
[Wachino 2012] Wachino, J.; Yamaguchi, Y.; Mori, S.; Yamagata, Y.; Arakawa, Y.; Shibayama, K. Crystallization and preliminary X-ray analysis of the subclass B3 metallo-beta-lactamase SMB-1 that confers carbapenem resistance (2012), Acta Crystallogr. Sect. F, 68, 343-346.
[Aitha 2014] Aitha, M.; Marts, A.R.; Bergstrom, A.; Moeller, A.J.; Moritz, L.; Turner, L.; Nix, J.C.; Bonomo, R.A.; Page, R.C.; Tierney, D.L.; Crowder, M.W. Biochemical, mechanistic, and spectroscopic characterization of metallo-beta-lactamase VIM-2 (2014), Biochemistry, 53, 7321-7331.
[Yamaguchi 2015] Yamaguchi, Y.; Matsueda, S.; Matsunaga, K.; Takashio, N.; Toma-Fukai, S.; Yamagata, Y.; Shibata, N.; Wachino, J.; Shibayama, K.; Arakawa, Y.; Kurosaki, H. Crystal structure of IMP-2 metallo-beta-lactamase from Acinetobacter spp.: comparison of active-site loop structures between IMP-1 and IMP-2 (2015), Biol. Pharm. Bull., 38, 96-101.
[Kumar 2018] Kumar, G.; Biswal, S.; Nathan, S.; Ghosh, A.S. Glutamate residues at positions 162 and 164 influence the beta-lactamase activity of SHV-14 obtained from Klebsiella pneumoniae (2018), FEMS Microbiol. Lett., 365, fnx259 .
[Avci 2016] Avci, F.G.; Altinisik, F.E.; Vardar Ulu, D.; Ozkirimli Olmez, E.; Sariyar Akbulut, B. An evolutionarily conserved allosteric site modulates beta-lactamase activity (2016), J. Enzyme Inhib. Med. Chem., 31, 33-40 .
[Lee 2016] Lee, D.; Das, S.; Dawson, N.L.; Dobrijevic, D.; Ward, J.; Orengo, C. Novel computational protocols for functionally classifying and characterising serine beta-lactamases (2016), PLoS Comput. Biol., 12, e1004926 .